RNA binding regulators

Organism: Bacillus subtilis 168
Source: SubtiWiki functional category

Parent categories: Information processing > Regulation of gene expression

Genes and their functions:
- citB (BSU_18000): TCA cycle
   product: aconitase, trigger enzyme
   EC: 4.2.1.3
   reaction: citrate => isocitrate (according to UniProt); 3-hydroxybutane-1,2,3-tricarboxylate => 2-methyl-cis-aconitate + H2O (according to UniProt); Binding to iron responsive elements (IRE RNA) in the absence of the FeS cluster [PMID 23354745, 10468622]; 2-methylaconitate => 2-methyl-isocitrate in the methylcitric acid cycle [PMID 28956599]
   cofactors: FeS cluster [PMID 29292548]
- csrA (BSU_35370): control of hag translation
   product: RNA chaperone, motility regulator
   reaction: csrA binds the hag mRNA to inhibit translation [PMID 21895793]; binds sr1 RNA and ahrC mRNA to promote their base pairing and to control arginine metabolism [PMID 31043113]
   effectors: csrA is sequestered by interaction with fliW (the two proteins form a conserved module in many bacteria) [PMID 21895793, 27516547]
   localization: cytoplasm (according to UniProt)
- glcT (BSU_13880): control of glucose uptake
   product: transcriptional antiterminator of the ptsG-ptsH-ptsI operon
   reaction: transcription antiterminator , RNA-binding protein, binds the ptsG RAT sequence
   modification: phosphorylation (His104)
- glpP (BSU_09270): regulation of glycerol and glycerol-3-phosphate utilization
   product: transcriptional antiterminator
- hutP (BSU_39340): regulation of histidine utilization
   product: transcriptional antiterminator
   cofactors: Mg2+ [PMID 29035529]; L-His [PMID 23748184]
   effectors: HutP binds its RNA target to cause antitermination in the presence of histidine [PMID 23748184]
- licT (BSU_39080): control of beta-glucan and beta-glucoside utilization
   product: transcriptional antiterminator (BglG family)
   reaction: binding to the mRNAs of bglS and the bglP-bglH operon, causes transcription antitermination (in presence of salicin and absence of glucose)
   modification: phosphorylation at His-100 in PRD-1 by phosphorylated bglP, inhibits LicT antitermination activity; phosphorylation at His-207 and/or His-269 in PRD-2 by His-P-HPr, stimulates LicT antitermination activity
   localization: cytoplasm, even distribution in the absence of the inducer salicin, subpolar localization in the presence of salicin [PMID 23475962]
- mtrB (BSU_22770): regulation of tryptophan biosynthesis(and translation) attenuation in the trp operon;repression of the folate operon
   product: tryptophan operon RNA-binding attenuation protein (TRAP)
   effectors: binding of tryptophan results RNA binding and thus in transcription termination
- pyrR (BSU_15470): regulation of pyrimidine biosynthesis
   product: transcriptional termination protein with minor uracil phosphoribosyltransferase activity
   EC: 2.4.2.9
   reaction: diphosphate + UMP => 5-phospho-α-D-ribose 1-diphosphate + uracil (according to UniProt)
   effectors: UMP and UTP stimulate the RNA-binding activity of PyrR, resulting of transcription termination of the pyrR-pyrP-pyrB-pyrC-pyrAA-pyrAB-pyrK-pyrD-pyrF-pyrE operon [PMID 31100987]
- rplT (BSU_28850): translation
   product: ribosomal protein L20 (bL20)
   reaction: excess rplT binds the untranslated region of the infC-rpmI-rplT-ysdA operon mRNA to terminate transcription [PMID 29925569]
   localization: cytosolic large ribosomal subunit (according to UniProt)
   essential: yes
- sacT (BSU_38070): regulation of sucrose utilization
   product: transcriptional antiterminator
   reaction: binding to the mRNA of the sacP-sacA operon, causes transcription antitermination (in presence of sucrose and absence of glucose)
   modification: Phosphorylated and inactivated by sacP (EIIScr) (according to Swiss-Prot)
- sacY (BSU_38420): regulation of sucrose utilization
   product: transcriptional antiterminator
   reaction: binding to the mRNA of sacB (sacB leader RNA) and the sacX-sacY operon (sacX leader RNA), causes transcription antitermination (in presence of sucrose)
